D-ribose 5-phosphate biosynthesis in Methanosarcina mazei (strain ATCC BAA-159 / DSM 3647 / Goe1 / Go1 / JCM 11833 / OCM 88) (Methanosarcina frisia)

Class: Carbohydrate biosynthesis

Member: Bifunctional enzyme Fae/Hps, gene fae-hps (MM_1279), UniProt Q8PXE1, EC 4.2.1.147, 4.1.2.43
  5,6,7,8-tetrahydromethanopterin + formaldehyde = 5,10-methylenetetrahydromethanopterin + H2O [RHEA:24678]
  D-ribulose 5-phosphate + formaldehyde = D-arabino-hex-3-ulose 6-phosphate [RHEA:25201]
  Function: Catalyzes the condensation of formaldehyde with tetrahydromethanopterin (H(4)MPT) to 5,10-methylenetetrahydromethanopterin.
  Function: Catalyzes the reversible formation of ribulose-5-phosphate and formaldehyde from 3-hexulose-6-phosphate.
  Evidence for the pathway: by sequence model
